SynGO synapse annotation of Myo6
GO-CAM causal activity model. Organism: Mus musculus.
Rationale: Fig1 shows the localisation of Myo6 in the inner hair cell synapse. Quantification is given in the text (p4616). Light microscopy images show that Myo6 is present in throughout cellbody of the inner hair cell, with strong labelling at the basolateral face where the synapses are located. ImmunoEM shows that Myo6 is present at the cytoplasm (36%) and the synapse ribbon (16%), but most labelling is found at the edge of the active zone (48%; Fig1c-e) and on endocytic pits at the edge of the active zone (31% of active zone labelling; Fig1f).. Experimental description: Legend figure "Myo6 immunodetection in the sensory cells of the mouse inner ear. "
Gene products: Myo6

Annotated activities:
1. activity of Myo6 [confocal microscopy, electron microscopy, immunodetection assay: PMID 19744958]
   occurs in: presynaptic endocytic zone (part of cochlear hair cell ribbon synapse) [PMID 19744958]
2. activity of Myo6 [confocal microscopy, electron microscopy, immunodetection assay: PMID 19744958]
   occurs in: presynaptic endocytic zone (part of cochlea) [PMID 19744958]